gstm.1 (ZFIN:ZDB-GENE-030911-2)
GO-CAM causal activity model. Organism: Danio rerio.

Annotated activities:
- gstm.1 has glutathione transferase activity [PMID 25461745]